Compound: 17-Methyl-5alpha-androst-2-ene-1alpha,17beta-diol
KEGG compound C15176

[Properties]
  Formula: C20H32O2
  Exact mass: 304.2402
  Mol weight: 304.47

[Cross-references]
  PubChem: 17396173
  ChEBI: 79694
  NIKKAJI: J2.790.232D
